Psd2 (MGI:MGI:1921252)
Organism: Mus musculus
Type: Gene Ontology causal activity model

Other statements:
- Psd2 (located in dendrite (part of Purkinje cell; part of cerebellum molecular layer)) [direct assay: PMID 15836626]
- Psd2 (located in neuronal cell body (part of cerebellum Purkinje cell layer; part of Purkinje cell)) [direct assay: PMID 15836626]